bmpr2b (ZFIN:ZDB-GENE-070618-2)
Organism: Danio rerio
Type: Gene Ontology causal activity model

Annotated activities:
- bmpr2b acts causally upstream of or within BMP signaling pathway [mutant phenotype: PMID 18222420]
- bmpr2b acts causally upstream of or within determination of left/right symmetry [mutant phenotype: PMID 18222420]
- bmpr2b acts causally upstream of or within notochord morphogenesis [mutant phenotype: PMID 18222420]
- bmpr2b acts causally upstream of or within lymph vessel development [mutant phenotype: PMID 24608800]
- bmpr2b acts causally upstream of or within sprouting angiogenesis [genetic interaction: PMID 25584797]
- bmpr2b acts causally upstream of or within heart looping [mutant phenotype: PMID 18222420]
- bmpr2b acts causally upstream of or within heart jogging [mutant phenotype: PMID 18222420]
- bmpr2b has transforming growth factor beta receptor activity [direct assay: PMID 18222420]